# C4a-C6a:*-O6a:C1z+O4a-C1z+O6a
KEGG reaction class RC01563 (atom-type changes at the reaction centre, the different atoms and the matched atoms)

## Substrate-product pairs
- Glycyrrhetinate / Glycyrrhetaldehyde
- 3beta-Hydroxy-4beta-methyl-5alpha-cholest-7-ene-4alpha-carboxylate / 3beta-Hydroxy-4beta-methyl-5alpha-cholest-7-ene-4alpha-carbaldehyde
- Abietate / Abietal
- Isopimaric acid / Isopimaradienal
- Kaur-16-en-18-al / Kaur-16-en-18-oic acid
- Neoabietal / Neoabietic acid
- Levopimarinal / Levopimaric acid
- Palustric acid / Palustradienal
- Oleanolic acid / Oleanolic aldehyde
- 9beta-Pimara-7,15-dien-19-al / 9beta-Pimara-7,15-dien-19-oate
- 3beta-Hydroxy-4beta-formyl-4alpha-methylsteroid / 3beta-Hydroxy-4alpha-methylsteroid-4beta-carboxylate
- 4alpha-Formyl-4beta,14alpha-dimethyl-9beta,19-cyclo-5alpha-ergost-24(24(1))-en-3beta-ol / 3beta-Hydroxy-4beta,14alpha-dimethyl-9beta,19-cyclo-5alpha-ergost-24(24(1))-en-4alpha-carboxylate

## Reactions
- 3beta-Hydroxy-4beta-methyl-5alpha-cholest-7-ene-4alpha-carbaldehyde + 2 Ferrocytochrome b5 + Oxygen + 2 H+ <=> 3beta-Hydroxy-4beta-methyl-5alpha-cholest-7-ene-4alpha-carboxylate + 2 Ferricytochrome b5 + H2O (R05734)
- Kaur-16-en-18-al + [Reduced NADPH---hemoprotein reductase] + Oxygen <=> Kaur-16-en-18-oic acid + [Oxidized NADPH---hemoprotein reductase] + H2O (R06293)
- Abietal + H2O + NAD+ <=> Abietate + NADH + 2 H+ (R06357)
- Levopimarinal <=> Levopimaric acid (R06358)
- Neoabietal <=> Neoabietic acid (R06359)
- Palustradienal <=> Palustric acid (R09110)
- Isopimaradienal <=> Isopimaric acid (R09114)
- 9beta-Pimara-7,15-dien-19-al + Oxygen + [Reduced NADPH---hemoprotein reductase] <=> 9beta-Pimara-7,15-dien-19-oate + [Oxidized NADPH---hemoprotein reductase] + H2O (R09864)
- Glycyrrhetaldehyde + Oxygen + [Reduced NADPH---hemoprotein reductase] <=> Glycyrrhetinate + [Oxidized NADPH---hemoprotein reductase] + H2O (R10315)
- Oleanolic aldehyde + Oxygen + [Reduced NADPH---hemoprotein reductase] <=> Oleanolic acid + [Oxidized NADPH---hemoprotein reductase] + H2O (R10923)
- Abietal + [Reduced NADPH---hemoprotein reductase] + Oxygen <=> Abietate + [Oxidized NADPH---hemoprotein reductase] + H2O (R12123)
- 3beta-Hydroxy-4beta-formyl-4alpha-methylsteroid + NADH + H+ + Oxygen <=> 3beta-Hydroxy-4alpha-methylsteroid-4beta-carboxylate + NAD+ + H2O (R12359)
- 4alpha-Formyl-4beta,14alpha-dimethyl-9beta,19-cyclo-5alpha-ergost-24(24(1))-en-3beta-ol + 2 Ferrocytochrome b5 + Oxygen + 2 H+ <=> 3beta-Hydroxy-4beta,14alpha-dimethyl-9beta,19-cyclo-5alpha-ergost-24(24(1))-en-4alpha-carboxylate + 2 Ferricytochrome b5 + H2O (R12370)

## Pathways
- Diterpenoid biosynthesis (rn00904)
- Metabolic pathways (rn01100)
- Biosynthesis of secondary metabolites (rn01110)

## Orthologs
- ent-kaurene oxidase [EC:1.14.14.86] (K04122)
- abieta-7,13-dien-18-ol hydroxylase [EC:1.14.14.145] (K14040)
- ent-kaurene oxidase [EC:1.14.14.86] (K21292)
